G-5-prime-PP-5-prime-DNA (cpd36356) in ModelSEED biochemistry

formula C15H19N5O16P3R2, charge -3; SMILES *OP(=O)([O-])O[C@H]1C[C@H](*)O[C@@H]1COP(=O)([O-])OP(=O)([O-])OC[C@H]1O[C@@H](n2cnc3c(=O)[nH]c(N)nc32)[C@H](O)[C@@H]1O

Synonyms: 5'-(5'-diphosphoguanosine)-[DNA]; 5'-diphosphoguanylyl-(5'-5')-[DNA]; G5'pp5'DNA; a DNA with a 5'-terminal G5'pp cap; guaosine-5'-diphospho-5'-[DNA]

MetaCyc G-5-prime-PP-5-prime-DNA

Formed in:
- 2 H+ + 5-Phospho-terminated-DNAs + DNA-Ligase-L-lysine-guanylate <=> BCCP-monomers + G-5-prime-PP-5-prime-DNA (rxn43393)
Consumed in:
- 3-Hydroxy-Terminated-DNAs + G-5-prime-PP-5-prime-DNA <=> H+ + GMP + DNA-N (rxn40549)
- H2O + G-5-prime-PP-5-prime-DNA <=> 2 H+ + GMP + 5-Phospho-terminated-DNAs (rxn40817, EC 3.1.11.8)